Organism: Pseudomonas putida (strain ATCC 700007 / DSM 6899 / JCM 31910 / BCRC 17059 / LMG 24140 / F1)

Sub-pathway: pyridoxal 5'-phosphate from pyridoxal
Step 1 of 1: Pyridoxal kinase PdxY, gene pdxY (Pput_5265), UniProt A5WB73, EC 2.7.1.35
  pyridoxal + ATP = pyridoxal 5'-phosphate + ADP + H(+) [RHEA:10224]
  Cofactors: Mg(2+)
  Evidence for the pathway: by sequence model

Sub-pathway: pyridoxal 5'-phosphate from pyridoxamine 5'-phosphate
Step 1 of 1: Pyridoxine/pyridoxamine 5'-phosphate oxidase, gene pdxH (Pput_1165), UniProt A5VZL6, EC 1.4.3.5
  pyridoxamine 5'-phosphate + O2 + H2O = pyridoxal 5'-phosphate + H2O2 + NH4(+) [RHEA:15817]
  pyridoxine 5'-phosphate + O2 = pyridoxal 5'-phosphate + H2O2 [RHEA:15149]
  Cofactors: FMN
  Evidence for the pathway: by sequence model

Sub-pathway: pyridoxal 5'-phosphate from pyridoxine 5'-phosphate
Step 1 of 1: Pyridoxine/pyridoxamine 5'-phosphate oxidase, gene pdxH (Pput_1165), UniProt A5VZL6, EC 1.4.3.5
  pyridoxamine 5'-phosphate + O2 + H2O = pyridoxal 5'-phosphate + H2O2 + NH4(+) [RHEA:15817]
  pyridoxine 5'-phosphate + O2 = pyridoxal 5'-phosphate + H2O2 [RHEA:15149]
  Cofactors: FMN
  Evidence for the pathway: by sequence model

Pathway: pyridoxal 5'-phosphate salvage (cofactor metabolism) in Pseudomonas putida (strain ATCC 700007 / DSM 6899 / JCM 31910 / BCRC 17059 / LMG 24140 / F1).
